Causal activity model. Organism: Danio rerio.

1. activity of stub1 [mutant phenotype: PMID 34630034]
   is causally upstream of or within cerebellar Purkinje cell layer structural organization [mutant phenotype: PMID 34630034]

Gene products: stub1

Model: Cerebellar Purkinje cell layer structural organization enabled by stub1 Drer